# hsa-miR-3929

Organism: Mus musculus
Source: miRTarBase
Content: experimentally tested microRNA to target interactions; genes are those of the organism named

Weak evidence from HITS-CLIP聽, PMID 24038734 (3):
Cd99, Lmtk2, Tnfrsf10b
